microRNA: hsa-miR-1307-5p
Species: Homo sapiens
Database: miRTarBase
Content: experimentally tested microRNA to target interactions; genes are those of the organism named

Repressed targets with strong evidence (1):
- TRAF3 (TNF receptor associated factor 3): Luciferase reporter assay, Western blotting, Immunohistochemistry (IHC), Immunofluorescence, qRT-PCR, In situ hybridization; PMID 33061854

Weak evidence from PAR-CLIP, PMID 23446348 (1):
- EDEM3 (ER degradation enhancing alpha-mannosidase like protein 3)

Weak evidence from PAR-CLIP, PMID 23592263 (1):
- PLXNA1 (plexin A1)
